(2E,6E)-farnesyl diphosphate + H2O = trichobrasilenol + diphosphate
Rhea reaction RHEA:66644

Left side:
- (2E,6E)-farnesyl diphosphate [2-trans,6-trans-farnesyl diphosphate(3−)]: CHEBI:175763; formula C15H25O7P2, charge -3; SMILES CC(C)=CCC/C(C)=C/CC/C(C)=C/COP(=O)([O-])OP(=O)([O-])[O-]
- H2O [water]: CHEBI:15377; formula H2O, charge 0; SMILES O
Right side:
- trichobrasilenol: CHEBI:167379; formula C15H26O, charge 0; SMILES C/C(CO)=C1/CC(C)(C)C[C@@H]2[C@@H]1CC[C@@H]2C
- diphosphate [diphosphate(3−)]: CHEBI:33019; formula HO7P2, charge -3; SMILES O=P([O-])([O-])OP(=O)([O-])O
Reaction SMILES (left to right): CC(C)=CCC/C(C)=C/CC/C(C)=C/COP(=O)([O-])OP(=O)([O-])[O-].[H]O[H]>>[H][C@@]12CC(C)(C)C/C(=C(/C)CO)[C@@]1([H])CC[C@@H]2C.O=P([O-])([O-])OP(=O)([O-])O
Status: approved, chemically balanced.

Enzymes curated in Swiss-Prot (2 proteins, 2 organisms):
- Annulohypoxylon truncatum (Hypoxylon truncatum): braA, Terpene cyclase braA (P9WER0; physiological direction left-to-right; experimental; PMID:32936132)
- Trichoderma atroviride (Hypocrea atroviridis): tatc6, Terpene cyclase 6 (A0A5S9I252; physiological direction left-to-right; experimental; PMID:31418991)

Literature: PMID:31418991
